Abnormal, Sperm penetration (polyspermy)
Key event 535, AOP-Wiki

Level of organisation: Cellular
Cell type: oocyte
Component: process sperm entry (GO:0035037), action abnormal

Part of:
- Xenobiotic Inhibition of Dopamine-beta-Hydroxylase and subsequent reduced fecundity (AOP 73, as key event)
- Alpha-noradrenergic antagonism leads to reduced fecundity via delayed ovulation (AOP 126, as key event)